A KEGG ortholog group

[Functional classification]
* KEGG Orthology (KO) > Brite Hierarchies > Protein families: genetic information processing > Mitochondrial biogenesis
* Mitochondrial biogenesis > Mitochondrial protein import machinery > Inner mambrane > Other inner membrane factors

The ortholog described above: pentamidine resistance factor, mitochondrial
KEGG ortholog K17799
Symbol: PNT1

[Genes in model organisms]
* Saccharomyces cerevisiae (budding yeast): PNT1

[References]
* Saracco SA and Fox TD. Cox18p is required for export of the mitochondrially encoded Saccharomyces cerevisiae Cox2p C-tail and interacts with Pnt1p and Mss2p in the inner membrane. Mol Biol Cell 13:1122-31 (2002) doi:10.1091/mbc.01-12-0580
* He S and Fox TD. Mutations affecting a yeast mitochondrial inner membrane protein, pnt1p, block export of a mitochondrially synthesized fusion protein from the matrix. Mol Cell Biol 19:6598-607 (1999) doi:10.1128/MCB.19.10.6598
